Leukodystrophy and acquired microcephaly with or without dystonia
KEGG disease H02377
Category: Nervous system disease

Leukodystrophy and acquired microcephaly with or without dystonia (LDAMD) is a syndrome caused by a mutation in PLEKHG2, that encodes RhoGEF protein. PLEKHG2 has an effect on the rearrangement of the actin cytoskeleton.

Genes:
* PLEKHG2 (pleckstrin homology and RhoGEF domain containing G2)

Classification:
* Human diseases in ICD-11 classification > 08 Diseases of the nervous system > Multiple sclerosis or other white matter disorders > 8A44  Leukodystrophies

Cross-references:
* ICD-11: 8A44.3
* OMIM: 616763

References:
* Edvardson S et al. Microcephaly-dystonia due to mutated PLEKHG2 with impaired actin polymerization. Neurogenetics 17:25-30 (2016) doi:10.1007/s10048-015-0464-y
